# NRAS mutation
KEGG variant 4893v1, Homo sapiens
Type: Gain of function
Gene: NRAS  NRAS proto-oncogene, GTPase

Variations
- mutation G13V; ClinVar: 375876; dbSNP: rs121434596; COSM: 574
- mutation G13D; ClinVar: 13901; dbSNP: rs121434596; COSM: 573
- mutation Q61R; ClinVar: 13900 375873 376220; dbSNP: rs11554290 rs1057519695 rs1057519834; COSM: 584
- mutation Q61H; ClinVar: 375871 373003; dbSNP: rs12193255 rs12193255
- mutation G12D; ClinVar: 39648; dbSNP: rs12193237; COSM:564
- mutation Q61K; ClinVar: 73058; dbSNP: rs121913254; COSM:580
- mutation Q61L; ClinVar: 375872 375874; dbSNP: rs1057519695 rs11554290
- mutation G12S; ClinVar: 177778; dbSNP: rs121913250; COSM: 563
- mutation G13S; ClinVar: 376221; dbSNP: rs121434595; COSM: 571

Networks
- ERK signaling (cancer) (nt06210)
- PI3K signaling (cancer) (nt06214)
- Colorectal cancer (nt06260)
- Gastric cancer (nt06261)
- Pancreatic cancer (nt06262)
- Non-small cell lung cancer (nt06266)
- Melanoma (nt06268)
- Endometrial cancer (nt06271)
- Thyroid cancer (nt06274)
- Acute myeloid leukemia (nt06275)
- MAPK signaling (nt06526)
- PI3K signaling (nt06530)

Diseases
- Acute myeloid leukemia (H00003)
- Non-small cell lung cancer (H00014)
- Gastric cancer (H00018)
- Pancreatic cancer (H00019)
- Colorectal cancer (H00020)
- Endometrial cancer (H00026)
- Thyroid cancer (H00032)
- Melanoma (H00038)

References
- Bos JL et al. Mutations in N-ras predominate in acute myeloid leukemia. Blood 69:1237-41 (1987) PMID:3103719
- van 't Veer LJ et al. N-ras mutations in human cutaneous melanoma from sun-exposed body sites. Mol Cell Biol 9:3114-6 (1989) PMID:2674680
- Omholt K et al. NRAS and BRAF mutations arise early during melanoma pathogenesis and are preserved throughout tumor progression. Clin Cancer Res 9:6483-8 (2003)
- Takahashi N et al. Clinicopathological features and prognostic roles of KRAS, BRAF, PIK3CA and NRAS mutations in advanced gastric cancer. BMC Res Notes 7:271 (2014) doi:10.1186/1756-0500-7-271
